Target: FGF23
Organism: Homo sapiens
Identifier: Q9GZV9
Protein name: Fibroblast growth factor 23

Regulation collected from pathway and interaction resources:
1. FAM20C (Extracellular serine/threonine protein kinase FAM20C) inhibits FGF23 [PhosphoSite, REACH, RLIMS-P, SIGNOR, Sparser, iPTMnet; PMID 24706917, 25026495, 25833681, 27134818, 27219044, 32093234, 33759783]
2. FGFR3 (Fibroblast growth factor receptor 3) acts on FGF23 [CellCall, HINT, HPRD, PhosphoPoint, Wang; PMID 37286607, 12032146]
3. KL (Klotho) activates FGF23 [HINT, Wang; PMID 29342138, 37286607]
4. FGFR2 (Fibroblast growth factor receptor 2) acts on FGF23 [CellCall, HPRD, PhosphoPoint, Wang; PMID 12032146]
5. Signalling regulators without a cited paper, each inhibits FGF23: MAPK1, MAPK3, SRC [Wang]
6. E2F4 (Transcription factor E2F4) regulates transcription of FGF23 [HTRIdb; PMID 17531812]
7. Phosphorylation at Ser180 by FAM20C [PhosphoSite, REACH, RLIMS-P, SIGNOR, Sparser; PMID 24706917, 25026495, 25833681, 27134818, 27219044, 32093234, 33759783]
8. Phosphorylation at Ser207 by FAM20C [PhosphoSite]
9. Phosphorylation at Ser212 by FAM20C [PhosphoSite]
10. Binding partners, no direction known: ALG3 [KEGG]; NR4A2 [KEGG]

Intercellular roles and location: ecm, extracellular, intracellular, ligand, secreted